TAF2: pathway-derived functional interactions
Reactome functional interaction network. Organism: Homo sapiens.

- TAF2 acts on [catalysis] TP53.
- TAF2 is acted on by [catalysis, same complex, shared input] CCNH, CDK7, ERCC2, ERCC3, GTF2F1, GTF2F2, GTF2H1, GTF2H2, GTF2H3, GTF2H4, GTF2H5, MNAT1, POLR2A, POLR2B, POLR2C, POLR2D, POLR2E, POLR2F, POLR2G, POLR2H, POLR2I, POLR2J, POLR2K, POLR2L.
- TAF2 is functionally linked, without direction, to [same complex, shared input] GTF2A1, GTF2A2, GTF2B, GTF2E1, GTF2E2.
- TAF2 is functionally linked, without direction, to [same complex] TAF1, TAF10, TAF11, TAF12, TAF13, TAF15, TAF1L, TAF3, TAF4, TAF4B, TAF5, TAF6, TAF7, TAF9, TAF9B, TBP.